Data on one enzyme class from the literature (BRENDA) (part 4 of 4)
Substrates and products in Pseudomonas aeruginosa ATCC 15692: all-atom molecular dynamics simulations within an explicit membrane/solvent environment reveal two possible proton transfer pathways leading from the periplasm to the active site, while no pathways from the cytoplasmic side are found, consistently with the experimental observations that the enzyme is not a proton pump. One of the pathways is blocked in the crystal structure and requires small structural rearrangements to allow for water channel formation. That pathway is equivalent to the functional periplasmic cavity postulated in cbb3 oxidase [Pisliakov 2012]
Natural substrates and products in Thermus thermophilus PRQ25: 2 nitric oxide + 2 ferrocytochrome c + 2 H+ -> nitrous oxide + 2 ferricytochrome c + H2O [Bricio 2014]
Natural substrates and products in Pyrodictium delaneyi Su06: 2 nitric oxide + 2 ferrocytochrome c + 2 H+ -> nitrous oxide + 2 ferricytochrome c + H2O [Kashyap 2021]

Enzyme: EC 1.7.2.5: nitric oxide reductase (cytochrome c).
Protein in Pseudomonas aeruginosa ATCC 15692: norC (Q59646) (nitric oxide reductase subunit C) [Pisliakov 2012]
Protein in Thermus thermophilus PRQ25: D5GU62, D5GU63 (genes norC and norB encoding the two enzyme subunits) [Bricio 2014]
Protein in Pyrodictium delaneyi Su06: Pdsh_10285 (A0A0N7JD68) (large subunit) [Kashyap 2021]
Protein in Alcaligenes faecalis S-6 / Burkholderia pseudomallei K96243 / Corynebacterium diphtheriae NCTC13129 / Cupriavidus metallidurans CH34 / Cupriavidus necator H16 / ATCC 23440 / NCIB 10442 / S-10-1 / Desulfitobacterium hafniense DCB-2 / Geobacillus stearothermophilus 10 / Geobacter metallireducens GS-15 / ATCC 53774 / DSM 7210 / Legionella pneumophila Philadelphia-1 / Magnetococcus sp. mc-1 / Mycobacterium avium 104 / Neisseria meningitidis MC58 / Pseudomonas fluorescens C7R12 / Pseudomonas sp. G-179 / Pyrobaculum aerophilum IM2 / Saccharolobus solfataricus P2 / Staphylococcus aureus EMRSA-16: studied in [Zumft 2005]
Protein in Chromobacterium violaceum ATCC 12472: strain ATCC12472 [Zumft 2005]

References:
[Zumft 2005] Zumft, W.G. Nitric oxide reductases of prokaryotes with emphasis on the respiratory, heme-copper oxidase type (2005), J. Inorg. Biochem., 99, 194-215.
[Pisliakov 2012] Pisliakov, A.; Hino, T.; Shiro, Y.; Sugita, Y. Molecular dynamics simulations reveal proton transfer pathways in cytochrome C-dependent nitric oxide reductase (2012), PLoS Comput. Biol., 8, e1002674.
[Bricio 2014] Bricio, C.; Alvarez, L.; San Martin, M.; Schurig-Briccio, L.A.; Gennis, R.B.; Berenguer, J. A third subunit in ancestral cytochrome c-dependent nitric oxide reductases (2014), Appl. Environ. Microbiol., 80, 4871-4878 .
[Kashyap 2021] Kashyap, S.; Holden, J.F. Microbe-mineral interaction and novel proteins for iron oxide mineral reduction in the hyperthermophilic crenarchaeon Pyrodictium delaneyi (2021), Appl. Environ. Microbiol., 87, e02330-20 .